Pathway figure: Organization of glucose metabolism into reaction blocks for 13C metabolic flux analysis
Paper: Updates to a 13C metabolic flux analysis model for evaluating energy metabolism in cultured cerebellar granule neurons from neonatal rats. Mika B. Jekabsons, et al. Neurochem Int. ;109:54-67. PMC5640475, F1

Caption: Organization of glucose metabolism into reaction blocks for 13C metabolic flux analysis. Measured fluxes (red) include glucose uptake and phosphorylation (J0), lactate production and export (J4), and mitochondrial respiration rate (JRR). Metabolism of [1,2-13C2]glucose yields lactate (Lac) whose enrichment with one (M1), two (M2), or three (M3) 13C atoms depends on fluxes through the oxidative pentose phosphate pathway (PPP; J1), the forward non-oxidative PPP (J3f,J3af,J3bf) that consumes ribulose-5-phosphate (Ri5P) and produces hexose phosphates (HxP; G6P, glucose-6-phosphate; F6P, fructose-6-phosphate) and triose phosphates (TrP; dihydroxyacetone phosphate and glyceraldehyde-3-phosphate), the reverse non-oxidative PPP (J3r,J3ar,J3br), glycolysis (J2a, J2b, which produce and consume TrP, respectively), mitochondrial pyruvate (Pyr) oxidation (J5), and oxidation of mitochondrial malate (Mal; J7) by malic enzyme. All fluxes can be inferred from 13C enrichment in lactate by predicting the relative yield of 13C-enriched products from each reaction. Accurately predicting M-M3 lactate is achieved by optimizing J3af/(J0+ J3af), J7/(J2b + J7). J3af/J3ar, and J5. Consumption of NADPH (J8), Ri5P for nucleotides (J9), and glycolytic NADH by mitochondria (J6) are ‘balance’ fluxes calculated from the inferred and measured fluxes that do not directly influence 13C enrichment in lactate.
